A compound

Properties:
Formula: C8H16NO9P
Exact mass: 301.0563
Mol weight: 301.19

Reactions:
N-Acetyl-D-galactosamine + ATP <=> this compound + ADP (R08967, EC 2.7.1.157, 2.7.1.162)
UTP + this compound <=> Diphosphate + UDP-N-acetyl-D-galactosamine (R10183, EC 2.7.7.83)
Acetyl-CoA + alpha-D-Galactosamine 1-phosphate <=> CoA + this compound (R12242, EC 2.3.1.276)

Pathways:
Amino sugar and nucleotide sugar metabolism (map00520)
Metabolic pathways (map01100)
Biosynthesis of nucleotide sugars (map01250)

Modules:
UDP-GalNAc biosynthesis, Fru-6P => UDP-GalNAc (M01002)

Name of this compound: N-Acetyl-alpha-D-galactosamine 1-phosphate
KEGG compound C18060

Cross-references:
PubChem: 96024279
PDB-CCD: NG1[PDBj]
